Diabetes mellitus autosomal dominant type II (disorder)
Organism: Homo sapiens
Source: DisGeNet, disease

Members (2):
1. GCK, KCNJ11